Text mining of the figure suggests these Homo sapiens genes: CYLD

Caption: Schematic representation of the proposed mechanism by which the phosphorylation of IKK and CYLD mediated the activation of the Nrf2/ARE pathway, thereby inducing oxidative stress in human kidney cells. The imbalance between the increase in ROS and/or the decrease in antioxidant activity promotes oxidative stress injury to tissues or cells. Regulation of mitochondrial production of ROS is required for the proper adaptation of renal cells to metabolic stress. The phosphorylation of IKK induced phosphorylation of CYLD results in the inactivation of its deubiquitination activity and is thus unable to prevent the ubiquitination of Nrf2, which promoted the production of ROS and the depolarization of mitochondrial membrane potential and ultimately facilitated oxidative stress injury in vitro, which is conducive to the development of ORN
Paper: IκB kinase promotes Nrf2 ubiquitination and degradation by phosphorylating cylindromatosis, aggravating oxidative stress injury in obesity-related nephropathy. Yin-Yin Chen, et al. Mol Med. 2021;27:137. PMC8555227, F8
Pathway figure: IKB kinase promotes Nrf2 ubiquitination and degradation by phosphorylating cylindromatosis, aggravating oxidative stress injury in obesity-related nephropathy
